RHEA:76283: guanine(out) + Na(+)(out) = guanine(in) + Na(+)(in)

Participants:
- guanine (outside): CHEBI:16235; formula C5H5N5O, charge 0; SMILES Nc1nc2[nH]cnc2c(=O)[nH]1
- Na(+) [sodium(1+)] (outside): CHEBI:29101; formula Na, charge 1; SMILES [Na+]
- guanine (inside): CHEBI:16235; formula C5H5N5O, charge 0; SMILES Nc1nc2[nH]cnc2c(=O)[nH]1
- Na(+) [sodium(1+)] (inside): CHEBI:29101; formula Na, charge 1; SMILES [Na+]
Reaction SMILES (left to right): NC1=NC2=C(N=CN2)C(=O)N1.[Na+]>>NC1=NC2=C(N=CN2)C(=O)N1.[Na+]
Status: approved, transport across a membrane, chemically balanced.

Literature: PMID:20042597
